Working Hypothesis of mechanotransduction in EC cells
Mechanosensory Signaling in Enterochromaffin Cells and 5-HT Release: Potential Implications for Gut Inflammation. Andromeda Linan-Rico, et al. Front Neurosci. 2016;10:564. PMC5165017, F1

Working Hypothesis of mechanotransduction in EC cells. Mechanical stress (MS) activates a mechanosensor in EC and epithelial cells to induce release of 5′nucleotide triphosphates (NTP) such as ATP and UTP that act in an autocrine or paracrine manner to modulate 5-HT release. The Piezo 2 mechanogated channel was recently identified as a critical component of the mechanosensor and mechanotransduction signaling pathway activated by MS in EC cells leading to 5-HT release (in pathways 1 and 2 in the diagram). Mechanically evoked NTP release activates a predominant P2Y1/Gαq/PLC/PIP2/IP3/IP3R/SERCA pump–Ca2+signaling pathway leading to 5-HT release. Caveolin-1 (CAV-1) associated with cholesterol-rich micro-domains in caveolae (specialized invaginations in the lipid bilayer of the EC cell membrane) forms a scaffold to support the functional coupling of the P2Y1-GPCR, Gαq, PLC and NTP secretion from the cell. In this model, caveolae and cholesterol rich caveolin-1 microdomains are essential for both NTP release and down-stream Ca2+dependent 5-HT release. Therefore, manipulations that disrupt the structure or assembly of caveolae by treating cells to filipin or β-cyclodextrin (β-CD) prevent the mechanically evoked NTP (ATP) and 5-HT secretion. A minor mechanosensitive pathway is an A2/Gs/AC-cAMP/PKA signaling pathway of 5-HT release. Ca2+ and cAMP-dependent transcriptional regulation occurs in response to mechanical stimulation that can further modulate EC cell function(s). In this model, it is postulated that Piezo 2 activation could also stimulate 5-HT secretion via a separate purine-independent pathway (pathway 2 in diagram).

Possible Homo sapiens genes, matched automatically to the figure's text: HLA-DRB1, CAV1, PIEZO2, ADO
